Reaction: Prostaglandin J2 <-> delta-12-13,14-Dihydro-prostaglandin J2 (SABIO-RK)
Pathways: Arachidonic acid metabolism; Metabolic pathways
KEGG Reaction: R05058